Pathway figure: Model: Suppression of the Arabidopsis Immune Response by .Unknown elicitors from  ( and/or T3Es) activate  signaling and indole glucosinolate metabolism
Paper: The Coronatine Toxin of Pseudomonas syringae Is a Multifunctional Suppressor of Arabidopsis Defense. Xueqing Geng, et al. Plant Cell. 2012 Nov;24(11):4763-4774. PMC3531865, F7
Candidate Homo sapiens genes, from OCR of the figure and alias matching: NPR1, PSENEN

Caption: Model: Suppression of the Arabidopsis Immune Response by .Unknown elicitors from ( and/or T3Es) activate signaling and indole glucosinolate metabolism. signaling and signaling are antagonistic, with activating COI1 to suppress accumulation. also suppresses indole glucosinolate metabolism upstream of accumulation. signaling promotes indole glucosinolate metabolism, perhaps by suppressing accumulation, and also promotes callose deposition independent of COI1 through an unknown pathway. suppresses defense in a COI1-independent manner through an unknown pathway.
